# preQ1-II - Streptococcaceae

Organism: Streptococcaceae
Source: RegPrecise 3
Regulator type: RNA regulatory element
Genomes: Streptococcus pyogenes M1 GAS (1 genes); Streptococcus pneumoniae TIGR4 (1 genes); Streptococcus agalactiae 2603V/R (1 genes); Streptococcus mutans UA159 (1 genes); Streptococcus uberis 0140J (1 genes); Lactococcus lactis subsp. cremoris SK11 (1 genes); Lactococcus lactis subsp. lactis Il1403 (1 genes); Streptococcus mitis B6 (1 genes); Streptococcus sanguinis SK36 (1 genes); Streptococcus suis 05ZYH33 (1 genes); Streptococcus gordonii str. Challis substr. CH1 (1 genes); Streptococcus dysgalactiae subsp. equisimilis GGS_124 (1 genes); Streptococcus equi subsp. zooepidemicus MGCS10565 (1 genes); Streptococcus gallolyticus UCN34 (1 genes)

Regulated gene orthologs, most conserved first:
- queT (Substrate-specific component QueT (COG4708) of predicted queuosine-regulated ECF transporter): 14 of 14 genomes (SPy0749, SP_1012, SAG0849, SMU.1545c, SUB0657, LACR_0847, L2611, smi_1135, SSA_1485, SSU05_1614, SGO_1391, SDEG_0715, Sez_0783, GALLO_0778)

Biological process: Queuosine biosynthesis
Effector: Pre-queuosine
Regulator family: RF01054
